Pathway figure: N-Acetylglucosamine Sensing and Metabolic Engineering for Attenuating Human and Plant Pathogens
Paper: N-Acetylglucosamine Sensing and Metabolic Engineering for Attenuating Human and Plant Pathogens. Sekhu Ansari, et al. Bioengineering (Basel). 2022 Feb;9(2):64. PMC8869657, F3

Caption: GlcNAc catabolic pathway: glycosaminoglycans, glycoproteins, proteoglycans, glycolipids, and chitin are the major sources of GlcNAc. Enzymes such as chitinases, hexosaminidases, hyaluronidases, etc., release free-GlcNAc from these macromolecules, which are taken up by the pathogens. The GlcNAc catabolic pathway involves three enzymes: hexokinase, GlcNAc-6-P deacetylase, and GlcNAc-6-P deaminase, which act sequentially to convert GlcNAc into fructose-6-phosphate.
